MNXR151873: reaction in the MetaNetX namespace

Reaction: protochlorophyllide (MNXM738915) = 2,4-divinyl protochlorophyllide a (MNXM741306)
Not balanced or not checked.
Compounds:
- protochlorophyllide (MNXM738915; chebi:16673), C35H32MgN4O5, charge 0, SMILES C=CC1=C(C)C2=CC3=[N+]4C(=C5C6=C(C(=O)[C@@H]5C(=O)OC)C(C)=C5C=C7C(CC)=C(C)C8=[N+]7[Mg-2]4(N2C1=C8)N56)C(CCC(=O)O)=C3C
- 2,4-divinyl protochlorophyllide a (MNXM741306; chebi:30619), C35H30MgN4O5, charge 0, SMILES C=CC1=C(C)C2=CC3=[N+]4C(=C5C6=C(C(=O)[C@@H]5C(=O)OC)C(C)=C5C=C7C(C=C)=C(C)C8=[N+]7[Mg-2]4(N2C1=C8)N56)C(CCC(=O)O)=C3C

The same reaction in each source database:
- KEGG R06271: Divinylprotochlorophyllide + 2 H+ <=> Protochlorophyllide
